Methacholine
KEGG compound C07471
Also called: Acetyl-beta-methylcholine

## Properties
Formula: C8H18NO2
Exact mass: 160.1338
Mol weight: 160.23

## Classification
Drug groups > Neuropsychiatric agent > DG01490  Muscarinic cholinergic receptor agonist > DG01290  Methacholine

## Comment
Drug group: DG01290

## Cross-references
CAS: 55-92-5
PubChem: 9674
NIKKAJI: J11.055H
